MNXR197975: reaction in the MetaNetX namespace

Reaction: S-adenosyl-L-homocysteine + Premithramycin A3 + H(+) = (S)-S-adenosyl-L-methionine + premithramycin A3'
Mass and charge balanced.
Compounds:
- S-adenosyl-L-homocysteine (MNXM1102167; chebi:57856), C14H20N6O5S, charge 0, SMILES NC1=NC=NC2=C1N=CN2[C@@H]1O[C@H](CSCC[C@H]([NH3+])C(=O)[O-])[C@@H](O)[C@H]1O
- Premithramycin A3 (MNXM1371086; chebi:32048), C41H52O18, charge 0, SMILES CO[C@@H]1C(O)=C(C(C)=O)C(=O)[C@@]2(O[C@H]3C[C@@H](O[C@H]4C[C@@H](O[C@H]5C[C@](C)(O)[C@H](O)[C@@H](C)O5)[C@@H](O)[C@@H](C)O4)[C@H](O)[C@@H](C)O3)C(=O)C3=C(O)C4=C(O)C(C)=C(O)C=C4C=C3C[C@@H]12
- H(+) (MNXM1; mnx:PROTON), H, charge 1, SMILES [H+]
- (S)-S-adenosyl-L-methionine (MNXM1363766; chebi:142094), C15H23N6O5S, charge 1, SMILES C[S@@+](CC[C@H]([NH3+])C(=O)[O-])C[C@H]1O[C@@H](N2C=NC3=C2N=CN=C3N)[C@H](O)[C@@H]1O
- premithramycin A3' (MNXM1372054; chebi:32049), C40H50O18, charge 0, SMILES CO[C@@H]1C(O)=C(C(C)=O)C(=O)[C@@]2(O[C@H]3C[C@@H](O[C@H]4C[C@@H](O[C@H]5C[C@](C)(O)[C@H](O)[C@@H](C)O5)[C@@H](O)[C@@H](C)O4)[C@H](O)[C@@H](C)O3)C(=O)C3=C(O)C4=C(O)C=C(O)C=C4C=C3C[C@@H]12
EC numbers: 2.1.1

The same reaction in each source database:
- SABIO-RK 6294: S-Adenosyl-L-methionine + Premithramycin A3' = H+ + S-Adenosyl-L-homocysteine + Premithramycin A3
